O1a-O2a:*-C1c:C1z-C1z
KEGG reaction class RC01268 (atom-type changes at the reaction centre, the different atoms and the matched atoms)

[Substrate-product pairs]
* N-Acetylneuraminate / GQ1

[Reactions]
* GT1b + N-Acetylneuraminate <=> GQ1 + H2O (R05115)
